Reaction: S-adenosyl-L-homocysteine + H(+) + Peptide 2-[3-carboxy-3-(dimethylammonio)propyl]-L-histidine = S-adenosyl-L-methionine + 2-[3-Carboxy-3-(methylammonio)propyl]-L-histidine
Mass and charge balanced.
Compounds:
- S-adenosyl-L-homocysteine (MNXM1102167; chebi:57856), C14H20N6O5S, charge 0, SMILES NC1=NC=NC2=C1N=CN2[C@@H]1O[C@H](CSCC[C@H]([NH3+])C(=O)[O-])[C@@H](O)[C@H]1O
- H(+) (MNXM1; mnx:PROTON), H, charge 1, SMILES [H+]
- Peptide 2-[3-carboxy-3-(dimethylammonio)propyl]-L-histidine (MNXM9989; chebi:80681), C13H19N5O4*2, charge 0, SMILES [*]NC(=O)[C@H](CC1=CNC(CC[C@@H](C(=O)O)N(C)C)=N1)NC([*])=O
- S-adenosyl-L-methionine (MNXM1363767; chebi:59789), C15H23N6O5S, charge 1, SMILES C[S+](CC[C@H]([NH3+])C(=O)[O-])C[C@H]1O[C@@H](N2C=NC3=C2N=CN=C3N)[C@H](O)[C@@H]1O
- 2-[3-Carboxy-3-(methylammonio)propyl]-L-histidine (MNXM735141; seedM:cpd02858), C12H17N5O4*2, charge 0, SMILES [*]NC(=O)[C@H](CC1=CNC(CC[C@H]([NH2+]C)C(=O)[O-])=N1)NC([*])=O

The same reaction in each source database:
- ModelSEED: S-Adenosyl-L-methionine + 2-[3-Carboxy-3-(methylammonio)propyl]-L-histidine = S-Adenosyl-homocysteine + H+ + 2-[3-Carboxy-3-(dimethylammonio)propyl]-L-histidine

Names: S-Adenosyl-L-methionine:2-(3-carboxy-3-aminopropyl)-L-histidine methyltransferase; R08468; S-Adenosyl-L-methionine:2-(3-carboxy-3-aminopropyl)-L-histidine; methyltransferase; diphthine synthase
EC numbers: 2.1.1.98 (diphthine synthase)
Source identifiers: ModelSEED rxn12113
MetaNetX MNXR150283
